Transcription factor: SAP30 (Sin3A associated protein 30)
Species: Homo sapiens
Database: CollecTRI
Content: signed transcription factor to target gene interactions collected from curated and text-mined resources

Targets with no sign in the literature, counted as activated by default (1):
- IFNB1 (interferon beta 1): NTNU curated; PMID 18225953
